5-hydroxytryptamine receptor 2A (gene HTR2A, UniProt P50129, HMDBP13904); also called 5-HT-2, 5-HT-2A, 5-HT2A, Serotonin receptor 2A

Organism: Sus scrofa
Specific function: G-protein coupled receptor for 5-hydroxytryptamine (serotonin). Also functions as a receptor for various drugs and psychoactive substances, including mescaline, psilocybin, 1-(2,5-dimethoxy-4-iodophenyl)-2-aminopropane (DOI) and lysergic acid diethylamide (LSD). Ligand binding causes a conformation change that triggers signaling via guanine nucleotide-binding proteins (G proteins) and modulates the activity of down-stream effectors. Beta-arrestin family members inhibit signaling via G proteins and mediate activation of alternative signaling pathways. Signaling activates phospholipase C and a phosphatidylinositol-calcium second messenger system that modulates the activity of phosphatidylinositol 3-kinase and promotes the release of Ca(2+) ions from intracellular stores. Affects neural activity, perception, cognition and mood. Plays a role in the regulation of behavior, including responses to anxiogenic situations and psychoactive substances. Plays a role in intestinal smooth muscle contraction, and may play a role in arterial vasoconstriction (By similarity).
Domains: 7tm_1 (PF00001)

Associated metabolites:
mescaline

Pathways:
Calcium signaling pathway (map04020); Gap junction (map04540); Inflammatory mediator regulation of TRP channels (map04750); Neuroactive ligand-receptor interaction (map04080); Serotonergic synapse (map04726)

Gene Ontology:
Biological process: behavior
Cellular component: presynapse; integral to plasma membrane; dendrite; axon; caveola; cytoplasmic vesicle
Molecular function: G protein-coupled serotonin receptor activity

References:
PMID 7656980, PMID 7794950